Organism: Homo sapiens

Complexes listed under this subunit:
- [this subunit] x2, PSAP [PDB; PDB:9avs]
- HT_DM_Cluster542: MAN2B1, [this subunit], NAGA [Compleat; PMID 22036573]
- [this subunit] x2 [PDB; PDB:8k7f, PDB:6ibk, PDB:1r46, PDB:3hg2, PDB:3hg5, PDB:3lxc, PDB:8k7j, PDB:4nxs]

Subunit: GLA